Inhibition of canonical Wnt signalling pathway in the absence of Wnt signals
Wnt signalling in lung development and diseases. Judit E Pongracz, et al. Respir Res. 2006;7(1):15-15. PMC1397816, F1

Possible Homo sapiens genes, matched automatically to the figure's text: LRP6, LRP5, APC, CTNNB1
